EC 2.4.1.396: 4,6-alpha-glucanotransferase (linear and branched substrates, branched products)

Class: Transferases (EC 2.-.-.-) > Glycosyltransferases (EC 2.4.-.-) > Hexosyltransferases (EC 2.4.1.-)
Reaction catalysed:
- formation of a branched isomalto/malto-polysaccharide from branched malto-oligosaccharides
Comments:
- The enzyme, discovered in several bacterial species, is similar to EC 2.4.1.395 yet is not able to act on sucrose.
- The enzyme, which belongs to the glycoside hydrolase 70 (GH70) family, possesses both hydrolase and transglycosylase activities, cleaving endo alpha(1->4) linkages from the non-reducing end of maltooligosaccharides and adding the resulting oligosaccharides to the non-reducing end of alpha-D-glucan chains that terminate with a residue linked by an alpha-(1->4) linkage, forming an alpha(1->6) linkage.
- The enzyme is not able to form successive alpha(1->6) linkages.
- Unlike EC 2.4.1.394, which can only act on linear substrates, this enzyme is able to act on both linear and branched substrates, and can form the branched reuteran type of alpha-glucan.
